Automatic matches of the figure's words to Homo sapiens gene names (unchecked): PIAS1, BAX, IFIT3, 100187907, TIRAP, MYD88, TOLLIP, ELK1

Caption: Representation of the “Interferon Signaling” and “Toll-like Receptor Signaling” pathways. (A) Representation of the “Interferon Signaling” pathway. (B) Representation of the “Toll-like Receptor Signaling” pathway. Genes present in the EST library are shown in gray.
Paper: Expression sequence tag library derived from peripheral blood mononuclear cells of the chlorocebus sabaeus. Nicolas Tchitchek, et al. BMC Genomics. 2012;13:279-279. PMC3539953, F5
Pathway figure: Representation of the “Interferon Signaling” and “Toll-like Receptor Signaling” pathways
